L-valine biosynthesis in Pseudomonas putida (strain ATCC 700007 / DSM 6899 / JCM 31910 / BCRC 17059 / LMG 24140 / F1)

Class: Amino-acid biosynthesis

Sub-pathway: L-valine from pyruvate
Step 2 of 4: Ketol-acid reductoisomerase (NADP(+)), gene ilvC (Pput_4542), UniProt A5W952, EC 1.1.1.86
  (2R)-2,3-dihydroxy-3-methylbutanoate + NADP(+) = (2S)-2-acetolactate + NADPH + H(+) [RHEA:22068]
  (2R,3R)-2,3-dihydroxy-3-methylpentanoate + NADP(+) = (S)-2-ethyl-2-hydroxy-3-oxobutanoate + NADPH + H(+) [RHEA:13493]
  Cofactors: Mg(2+)
  Function: Involved in the biosynthesis of branched-chain amino acids (BCAA). Catalyzes an alkyl-migration followed by a ketol-acid reduction of (S)-2-acetolactate (S2AL) to yield (R)-2,3-dihydroxy-isovalerate. In the isomerase reaction, S2AL is rearranged via a Mg-dependent methyl migration to produce 3-hydroxy-3-methyl-2-ketobutyrate (HMKB). In the reductase reaction, this 2-ketoacid undergoes a metal-dependent reduction by NADPH to yield (R)-2,3-dihydroxy-isovalerate.
  Evidence for the pathway: by sequence model
Step 3 of 4: Dihydroxy-acid dehydratase, gene ilvD (Pput_5002), UniProt A5WAG2, EC 4.2.1.9
  (2R)-2,3-dihydroxy-3-methylbutanoate => 3-methyl-2-oxobutanoate + H2O [RHEA:24809]
  (2R,3R)-2,3-dihydroxy-3-methylpentanoate => (S)-3-methyl-2-oxopentanoate + H2O [RHEA:27694]
  Cofactors: [2Fe-2S] cluster, Mg(2+)
  Function: Functions in the biosynthesis of branched-chain amino acids. Catalyzes the dehydration of (2R,3R)-2,3-dihydroxy-3-methylpentanoate (2,3-dihydroxy-3-methylvalerate) into 2-oxo-3-methylpentanoate (2-oxo-3-methylvalerate) and of (2R)-2,3-dihydroxy-3-methylbutanoate (2,3-dihydroxyisovalerate) into 2-oxo-3-methylbutanoate (2-oxoisovalerate), the penultimate precursor to L-isoleucine and L-valine, respectively.
  Evidence for the pathway: by sequence model
